Reaction: holo-[ACP] + adenosine 3',5'-bisphosphate = apo-[ACP] + CoA
Not balanced or not checked.

The same reaction in each source database:
- Rhea: apo-[ACP] + CoA = holo-[ACP] + adenosine 3',5'-bisphosphate + H(+)

Names: holo-[acyl-carrier-protein] synthase
EC numbers: 2.7.8.7 (holo-[acyl-carrier-protein] synthase)
Source identifiers: Rhea 12068
MetaNetX MNXR165507
